Candidate Homo sapiens genes, from OCR of the figure and alias matching: SMAD7, SMAD4, DGCR8, DICER1, SMAD2, SMAD3, SMAD6, SMAD5, CHUK, SMAD9, NFKB1, DROSHA, TGFB2, TGFB3, TGFB1, SMAD1

Caption: miR-31. TGF-β binds to the receptors leading to SMAD phosphorylation, followed by aggregation with SMAD-4, which induces the synthesis of pri-miR-31, which is subsequently processed by Drosha, resulting in pre-miR-31. Pre-miR-31 is then transported by the exportin 5-Ran GTPase shuttle system into the cytoplasm where it is cleaved by another RNase family enzyme (Dicer), resulting in the miRNA/miRNA duplex and, finally, mature miR-31. miR-31 negatively regulates NIK. NIK is involved in phosphorylating IKKα and therefore in controlling the NF-κB pathway. miRNA/miR, microRNA; pri-miR, primary RNA; pre-miR, miRNA precursor; DGCR8, DiGeorge syndrome critical region 8; TGF-β, transforming growth factor-β; SMAD, mothers against decapentaplegic homolog 7; NF-κB, nuclear factor κ-light-chain-enhancer of activated B cells; NIK, NF-κB-inducing kinase; IKK, inhibitor of NF-κB subunit α.
Paper: Understanding psoriasis: Role of miRNAs. Teodora Larisa Timis, et al. Biomed Rep. 2018 Nov;9(5):367-374. PMC6200992, F3
Pathway figure: Understanding psoriasis: Role of miRNAs
